Relations of Homo sapiens SERTM1 in Comparative Toxicogenomics Database, through Pathway Commons

SERTM1 is affected by Arsenic Trioxide [PMID 26705709]; benzo[a]pyrene [PMID 27901495]; carbamazepine [PMID 25979313]; cyclosporin A [PMID 27989131]; folic acid [PMID 21867686]; iron dichloride [PMID 35984750]; nickel atom [PMID 24768652]; sunitinib [PMID 31533062]; trichostatin A [PMID 24935251]; triclosan [PMID 29596926, 30510588]; valproic acid [PMID 23179753, 24935251, 25979313, 27188386, 28001369].